ROPN1: pathway-derived functional interactions
Reactome functional interaction network. Organism: Homo sapiens.

- ROPN1 is functionally linked, without direction, to [same complex, shared input] RHOA, RHPN1.